Candidate Homo sapiens genes, from OCR of the figure and alias matching: TF, TFPI, APC, ACE2
Candidate Mus musculus genes, from OCR of the figure and alias matching: Tfpi, Apc, hs, Ace2

Caption: Summary of potential therapeutic effects of heparin in coronavirus disease 2019 (COVID-19). 1) Heparin’s classic function as an anticoagulant, through its interaction with antithrombin-III (AT3), may prove beneficial because of the high prevalence of coagulopathy and clinically significant thrombosis in the disease. 2) Severe acute respiratory syndrome coronavirus 2 (SARS-CoV-2) entry into both endothelial and epithelial cells is believed to be dependent on its interaction with cell surface heparan sulfate; thus, heparin (or carefully designed synthetic heparin-like drugs) may inhibit this interaction and block viral entry. 3) Last, heparin has known anti-inflammatory effects that may confer benefit in COVID-19. This illustration was created with BioRender (https://biorender.com/). ACE2, angiotensin-converting enzyme 2; APC, activated protein C; HS, heparan sulfate; IL, interleukin; PAI-1, plasminogen activator inhibitor 1; TF, tissue factor; TFPI, tissue factor pathway inhibitor; TNF, tumor necrosis factor; tPA, tissue plasminogen activator; uPA, urokinase plasminogen activator, VII, factor VII.
Paper: Heparin as a therapy for COVID-19: current evidence and future possibilities. Joseph A. Hippensteel, et al. Am J Physiol Lung Cell Mol Physiol. 2020 Aug 1;319(2):L211-L217. PMC7381711, F3
Pathway figure: Summary of potential therapeutic effects of heparin in coronavirus disease 2019 (COVID-19)
